superpathway of gibberellin biosynthesis (part 1 of 4)

Organisms with evidence: Arabidopsis thaliana
Source: PlantCyc 17.0

Reaction steps (part 1 of 4):
[gibberellin A₁₂ biosynthesis]
1. ent-kaurene + dioxygen + a reduced [NADPH-hemoprotein reductase] => ent-kaurenol + H2O + an oxidized [NADPH-hemoprotein reductase] (EC 1.14.13.78; 1.14.13.78-RXN)
   enzyme: ent-kaurene oxidase [Arabidopsis thaliana], encoded by GA3 (AT5G25900); evidence: PMID 11722763, 9671797, 9952446. Note: The Arabidopsis GA3 gene was expressed in yeast and shown to encode for an enzyme (KO, ent-kaurene oxidase) catalyzing the three steps of the gibberellin biosynthesis pathway from ent-kaurene to ent-kaurenoic acid (KA). Those three steps, involving the sequential triple hydroxylation of the same carbon position (C-19 methyl group), go as follows: ent-kaurene to ent-kaurenol (step1) to ent-kaurenal (step2) to KA (step3).
   enzyme: ent-kaur-16-ene oxidase [Pisum sativum], encoded by KO1; evidence: PMID 14988475. Note: The Pisum sativum KO1 gene encodes a protein with ent-kaurene oxidase activity, as was shown by heterologously expressing the gene in Saccharomyces cerevisiae. Three dawrf mutant plants with defects in the PsKO1 gene have been isolated: lh-1, lh-2 and lh-3.
2. ent-kaurenol + a reduced [NADPH-hemoprotein reductase] + dioxygen => ent-kaurenal + an oxidized [NADPH-hemoprotein reductase] + H2O (EC 1.14.13.78; RXN-5242)
   enzyme: ent-kaurene oxidase [Arabidopsis thaliana], encoded by GA3 (AT5G25900); evidence: PMID 11722763, 9671797, 9952446. Note: The Arabidopsis GA3 gene was expressed in yeast and shown to encode for an enzyme (KO, ent-kaurene oxidase) catalyzing the three steps of the gibberellin biosynthesis pathway from ent-kaurene to ent-kaurenoic acid (KA). Those three steps, involving the sequential triple hydroxylation of the same carbon position (C-19 methyl group), go as follows: ent-kaurene to ent-kaurenol (step1) to ent-kaurenal (step2) to KA (step3).
   enzyme: ent-kaur-16-en-19-ol oxidase [Pisum sativum], encoded by KO1; evidence: PMID 14988475. Note: The Pisum sativum KO1 gene encodes a protein with ent-kaurene oxidase activity, as was shown by heterologously expressing the gene in Saccharomyces cerevisiae. Three dawrf mutant plants with defects in the PsKO1 gene have been isolated: lh-1, lh-2 and lh-3.
3. ent-kaurenal + a reduced [NADPH-hemoprotein reductase] + dioxygen => ent-kaur-16-en-19-oate + an oxidized [NADPH-hemoprotein reductase] + H2O + H+ (EC 1.14.13.78; RXN-7580)
   enzyme: ent-kaurene oxidase [Arabidopsis thaliana], encoded by GA3 (AT5G25900); evidence: PMID 11722763, 9671797, 9952446. Note: The Arabidopsis GA3 gene was expressed in yeast and shown to encode for an enzyme (KO, ent-kaurene oxidase) catalyzing the three steps of the gibberellin biosynthesis pathway from ent-kaurene to ent-kaurenoic acid (KA). Those three steps, involving the sequential triple hydroxylation of the same carbon position (C-19 methyl group), go as follows: ent-kaurene to ent-kaurenol (step1) to ent-kaurenal (step2) to KA (step3).
   enzyme: ent-kaur-16-en-19-al oxidase [Pisum sativum], encoded by KO1; evidence: PMID 14988475. Note: The Pisum sativum KO1 gene encodes a protein with ent-kaurene oxidase activity, as was shown by heterologously expressing the gene in Saccharomyces cerevisiae. Three dawrf mutant plants with defects in the PsKO1 gene have been isolated: lh-1, lh-2 and lh-3.
4. ent-kaur-16-en-19-oate + dioxygen + a reduced [NADPH-hemoprotein reductase] => ent-7α-hydroxykaur-16-en-19-oate + H2O + an oxidized [NADPH-hemoprotein reductase] (EC 1.14.13.79; 1.14.13.79-RXN)
   enzyme: ent-kaurenoate oxidase [Arabidopsis thaliana], encoded by KAO2 (AT2G32440); evidence: PMID 11172076. Note: The Arabidopsis KAO2 gene was expressed in yeast and shown to encode for an enzyme (KAO, ent-kaurenoic acid oxidase) catalyzing the three steps of the gibberellin biosynthesis pathway from ent-kaurenoic acid (KA) to GA12. Those three steps, involving the sequential triple hydroxylation at carbon positions C-7 and C-6, go as follows: KA to ent-7α-hydroxy kaurenoic acid (7OH-KA) (step1) to GA12-aldehyde (step2) to GA12 (step3). KAO2, heterologously expressed in yeast was shown to convert KA to 7OH-KA and GA12; GA12-aldehyde was not detected. This C-7 oxidase belongs to the superfamily of CYP88A cytochrome P450s. The enzyme has not been purified to homogeneity for kinetic studies.
   enzyme: ent-kaurenoic acid oxidase [Zea mays], encoded by Zm00001d045563; evidence: PMID 7549486, 11172076. Note: Functional assignment is based on bioassays of d3 mutants indicating block in early GA synthesis and subsequently, the similarity to well-characterized orthologs in barley and Arabidopsis
   enzyme: ent-kaurenoate oxidase [Pisum sativum], encoded by KAO1; evidence: PMID 12529541. Note: The Pisum sativum KAO1 gene was expressed in the yeast Saccharomyces cerevisiae and was shown to encode for a protein with ent-kaurenoate oxidase activity able to catalyze the three consecutive steps of conversion of ent-kaurenoic acid to GA12 via the intermediates ent-7α-hydroxykaurenoic acid and GA12-aldehyde (both of which were detected). Although both of these intermediates could also be converted to the final product GA12, the conversion was achieved with a lesser efficiency than when ent-kaurenoic acid was used as substrate. Two additional compounds were detected in the reaction medium: 7β-hydroxy-kaurenolide and ent-6α,7α-dihydroxykaurenoic acid. A five base-pair deletion in the KAO1 gene segregates with the dwarf mutant phenotype of na plants.
   enzyme: ent-kaurenoate oxidase [Pisum sativum], encoded by KAO2; evidence: PMID 12529541. Note: The Pisum sativum KAO2 gene was expressed in the yeast Saccharomyces cerevisiae and was shown to encode for a protein with ent-kaurenoate oxidase activity able to catalyze the three consecutive steps of conversion of ent-kaurenoic acid to GA12 via the intermediates ent-7α-hydroxykaurenoic acid and GA12-aldehyde (both of which were detected). Although both of these intermediates could also be converted to the final product GA12, the conversion was achieved with a lesser efficiency than when ent-kaurenoic acid was used as substrate. Two additional compounds were detected in the reaction medium: 7β-hydroxy-kaurenolide and ent-6α,7α-dihydroxykaurenoic acid. The PsKAO2 protein appears to be more active then PsKAO1 at least when heterologously expressed in yeast. Moreover, PsKAO2 could convert stachenoic acid and trachylobanic acid to their ent-7α-hydroxy- and ent-6α,7α-dihydroxy- forms, which PsKAO1 did not achieve.
   enzyme: ent-kaurenoate oxidase [Arabidopsis thaliana], encoded by KAO1 (AT1G05160); evidence: PMID 11172076. Note: The Arabidopsis KAO1 gene was expressed in yeast and shown to encode for an enzyme (KAO, ent-kaurenoic acid oxidase) catalyzing the three steps of the gibberellin biosynthesis pathway from ent-kaurenoic acid to GA12. Those three steps, involving the sequential triple hydroxylation at carbon positions C-7 and C-6, go as follows: KA to ent-7α-hydroxy kaurenoic acid (7OH-KA) (step1) to GA12-aldehyde (step2) to GA12 (step3). KAO1, heterologously expressed in yeast was shown to convert KA to 7OH-KA and GA12; GA12-aldehyde was not detected but, when used as a substrate, was converted to GA12. This C-7 enzyme belongs to the superfamily of CYP88A cytochrome P450s. The enzyme has not been purified to homogeneity for kinetic studies.
5. ent-7α-hydroxykaur-16-en-19-oate + a reduced [NADPH-hemoprotein reductase] + dioxygen => gibberellin A12-aldehyde + an oxidized [NADPH-hemoprotein reductase] + H2O (EC 1.14.13.79; RXN1F-160)
   enzyme: ent-kaurenoate oxidase [Arabidopsis thaliana], encoded by KAO2 (AT2G32440); evidence: PMID 11172076. Note: The Arabidopsis KAO2 gene was expressed in yeast and shown to encode for an enzyme (KAO, ent-kaurenoic acid oxidase) catalyzing the three steps of the gibberellin biosynthesis pathway from ent-kaurenoic acid (KA) to GA12. Those three steps, involving the sequential triple hydroxylation at carbon positions C-7 and C-6, go as follows: KA to ent-7α-hydroxy kaurenoic acid (7OH-KA) (step1) to GA12-aldehyde (step2) to GA12 (step3). KAO2, heterologously expressed in yeast was shown to convert KA to 7OH-KA and GA12; GA12-aldehyde was not detected. This C-7 oxidase belongs to the superfamily of CYP88A cytochrome P450s. The enzyme has not been purified to homogeneity for kinetic studies.
   enzyme: ent-kaurenoic acid oxidase [Zea mays], encoded by Zm00001d045563; evidence: PMID 7549486, 11172076. Note: Functional assignment is based on bioassays of d3 mutants indicating block in early GA synthesis and subsequently, the similarity to well-characterized orthologs in barley and Arabidopsis
   enzyme: ent-kaurenoate oxidase [Pisum sativum], encoded by KAO1; evidence: PMID 12529541. Note: The Pisum sativum KAO1 gene was expressed in the yeast Saccharomyces cerevisiae and was shown to encode for a protein with ent-kaurenoate oxidase activity able to catalyze the three consecutive steps of conversion of ent-kaurenoic acid to GA12 via the intermediates ent-7α-hydroxykaurenoic acid and GA12-aldehyde (both of which were detected). Although both of these intermediates could also be converted to the final product GA12, the conversion was achieved with a lesser efficiency than when ent-kaurenoic acid was used as substrate. Two additional compounds were detected in the reaction medium: 7β-hydroxy-kaurenolide and ent-6α,7α-dihydroxykaurenoic acid. A five base-pair deletion in the KAO1 gene segregates with the dwarf mutant phenotype of na plants.
   enzyme: ent-kaurenoate oxidase [Pisum sativum], encoded by KAO2; evidence: PMID 12529541. Note: The Pisum sativum KAO2 gene was expressed in the yeast Saccharomyces cerevisiae and was shown to encode for a protein with ent-kaurenoate oxidase activity able to catalyze the three consecutive steps of conversion of ent-kaurenoic acid to GA12 via the intermediates ent-7α-hydroxykaurenoic acid and GA12-aldehyde (both of which were detected). Although both of these intermediates could also be converted to the final product GA12, the conversion was achieved with a lesser efficiency than when ent-kaurenoic acid was used as substrate. Two additional compounds were detected in the reaction medium: 7β-hydroxy-kaurenolide and ent-6α,7α-dihydroxykaurenoic acid. The PsKAO2 protein appears to be more active then PsKAO1 at least when heterologously expressed in yeast. Moreover, PsKAO2 could convert stachenoic acid and trachylobanic acid to their ent-7α-hydroxy- and ent-6α,7α-dihydroxy- forms, which PsKAO1 did not achieve.
   enzyme: ent-kaurenoate oxidase [Arabidopsis thaliana], encoded by KAO1 (AT1G05160); evidence: PMID 11172076. Note: The Arabidopsis KAO1 gene was expressed in yeast and shown to encode for an enzyme (KAO, ent-kaurenoic acid oxidase) catalyzing the three steps of the gibberellin biosynthesis pathway from ent-kaurenoic acid to GA12. Those three steps, involving the sequential triple hydroxylation at carbon positions C-7 and C-6, go as follows: KA to ent-7α-hydroxy kaurenoic acid (7OH-KA) (step1) to GA12-aldehyde (step2) to GA12 (step3). KAO1, heterologously expressed in yeast was shown to convert KA to 7OH-KA and GA12; GA12-aldehyde was not detected but, when used as a substrate, was converted to GA12. This C-7 enzyme belongs to the superfamily of CYP88A cytochrome P450s. The enzyme has not been purified to homogeneity for kinetic studies.
6. gibberellin A12-aldehyde + a reduced [NADPH-hemoprotein reductase] + dioxygen => gibberellin A12 + an oxidized [NADPH-hemoprotein reductase] + H2O + H+ (EC 1.14.13.79; RXN1F-161)
   enzyme: ent-kaurenoate oxidase [Arabidopsis thaliana], encoded by KAO2 (AT2G32440); evidence: PMID 11172076. Note: The Arabidopsis KAO2 gene was expressed in yeast and shown to encode for an enzyme (KAO, ent-kaurenoic acid oxidase) catalyzing the three steps of the gibberellin biosynthesis pathway from ent-kaurenoic acid (KA) to GA12. Those three steps, involving the sequential triple hydroxylation at carbon positions C-7 and C-6, go as follows: KA to ent-7α-hydroxy kaurenoic acid (7OH-KA) (step1) to GA12-aldehyde (step2) to GA12 (step3). KAO2, heterologously expressed in yeast was shown to convert KA to 7OH-KA and GA12; GA12-aldehyde was not detected. This C-7 oxidase belongs to the superfamily of CYP88A cytochrome P450s. The enzyme has not been purified to homogeneity for kinetic studies.
   enzyme: ent-kaurenoic acid oxidase [Zea mays], encoded by Zm00001d045563; evidence: PMID 7549486, 11172076. Note: Functional assignment is based on bioassays of d3 mutants indicating block in early GA synthesis and subsequently, the similarity to well-characterized orthologs in barley and Arabidopsis
   enzyme: ent-kaurenoate oxidase [Pisum sativum], encoded by KAO1; evidence: PMID 12529541. Note: The Pisum sativum KAO1 gene was expressed in the yeast Saccharomyces cerevisiae and was shown to encode for a protein with ent-kaurenoate oxidase activity able to catalyze the three consecutive steps of conversion of ent-kaurenoic acid to GA12 via the intermediates ent-7α-hydroxykaurenoic acid and GA12-aldehyde (both of which were detected). Although both of these intermediates could also be converted to the final product GA12, the conversion was achieved with a lesser efficiency than when ent-kaurenoic acid was used as substrate. Two additional compounds were detected in the reaction medium: 7β-hydroxy-kaurenolide and ent-6α,7α-dihydroxykaurenoic acid. A five base-pair deletion in the KAO1 gene segregates with the dwarf mutant phenotype of na plants.
   enzyme: ent-kaurenoate oxidase [Pisum sativum], encoded by KAO2; evidence: PMID 12529541. Note: The Pisum sativum KAO2 gene was expressed in the yeast Saccharomyces cerevisiae and was shown to encode for a protein with ent-kaurenoate oxidase activity able to catalyze the three consecutive steps of conversion of ent-kaurenoic acid to GA12 via the intermediates ent-7α-hydroxykaurenoic acid and GA12-aldehyde (both of which were detected). Although both of these intermediates could also be converted to the final product GA12, the conversion was achieved with a lesser efficiency than when ent-kaurenoic acid was used as substrate. Two additional compounds were detected in the reaction medium: 7β-hydroxy-kaurenolide and ent-6α,7α-dihydroxykaurenoic acid. The PsKAO2 protein appears to be more active then PsKAO1 at least when heterologously expressed in yeast. Moreover, PsKAO2 could convert stachenoic acid and trachylobanic acid to their ent-7α-hydroxy- and ent-6α,7α-dihydroxy- forms, which PsKAO1 did not achieve.
   enzyme: ent-kaurenoate oxidase [Arabidopsis thaliana], encoded by KAO1 (AT1G05160); evidence: PMID 11172076. Note: The Arabidopsis KAO1 gene was expressed in yeast and shown to encode for an enzyme (KAO, ent-kaurenoic acid oxidase) catalyzing the three steps of the gibberellin biosynthesis pathway from ent-kaurenoic acid to GA12. Those three steps, involving the sequential triple hydroxylation at carbon positions C-7 and C-6, go as follows: KA to ent-7α-hydroxy kaurenoic acid (7OH-KA) (step1) to GA12-aldehyde (step2) to GA12 (step3). KAO1, heterologously expressed in yeast was shown to convert KA to 7OH-KA and GA12; GA12-aldehyde was not detected but, when used as a substrate, was converted to GA12. This C-7 enzyme belongs to the superfamily of CYP88A cytochrome P450s. The enzyme has not been purified to homogeneity for kinetic studies.
[ent-kaurene biosynthesis I]
7. geranylgeranyl pyrophosphate => (-)-ent-copalyl pyrophosphate (EC 5.5.1.13; 5.5.1.13-RXN)
   enzyme: ent-copalyl diphosphate synthase [Setaria italica], encoded by Seita.9G351400, Seita.9G262400, Seita.2G144900, Seita.1G203600
   enzyme: ent-copalyl diphosphate synthase [Zea mays], encoded by Zm00001eb167120
   enzyme: ent-copalyl diphosphate synthase, encoded by Pavir.9KG170400, Pavir.3KG444700, Pavir.1KG339400, Pavir.9NG385700
   enzyme: ent-copalyl diphosphate synthase [Oryza sativa], encoded by CPS1; evidence: PMID 15341631. Note: The OsCPS1 gene isolated from Oryza sativa encodes an ent-copalyl diphosphate synthase (ent-CPD synthase). This recombinant enzyme expressed as a GST-fusion in E.coli was shown to convert geranylgeranyl diphosphate (GGDP) into ent-copalyl diphosphate. Unlike the other ent-copalyl diphosphate synthase encoded by OsCyc2, which is apparently involved in phytoalexins biosynthesis, OsCPS1 is involved in gibberellins biosynthesis [PMID 15341631, 15075394].
   enzyme: ent-copalyl diphosphate synthase [Oryza sativa], encoded by Cyc2 (CYC2); evidence: PMID 15341631. Note: The OsCyc2 gene isolated from Oryza sativa encodes an ent-copalyl diphosphate synthase (ent-CPD synthase). This recombinant enzyme expressed as a GST-fusion in E.coli was shown to convert geranylgeranyl diphosphate (GGDP) into ent-copalyl diphosphate. Unlike the other ent-copalyl diphosphate synthase encoded by OsCPS1, which is apparently involved in gibberellins biosynthesis, OsCyc2 is involved in phytoalexins biosynthesis.
   enzyme: ent-copalyl pyrophosphate synthase [Zea mays], encoded by Zm00001d032961; evidence: PMID 7696880
   enzyme: ent-copalyl diphosphate synthase [Arabidopsis thaliana], encoded by CPS (AT4G02780); evidence: PMID 12805613, 7994182. Note: The Arabidopsis thaliana ga1 mutants are male-sterile dwarfs whose mutant phenotypes can be restored by application of exogenous gibberellin (GA). These mutants contain reduced levels of GAs and the ent-kaurene synthase activity in cell-free preparations from ga1 mutants is very low compared to wild-type. The functional study of the CPS (GA1) demonstrated that the protein encoded by this gene has ent-kaurene synthase A activity, which is responsible for the conversion of geranylgeranyl diphosphate (GGPP) into ent-kaurene biosynthesis intermediate: copalyl diphosphate (CPP). The gene was expressed in E.coli where it was shown to convert GGPP into CPP.
   enzyme: ent-copalyl diphosphate synthase [Zea mays], encoded by cpps2. Note: CPPS2, aka AN2 is an ent-copalyl diphosphate (ent-CPP) synthase from maize that has been functionally characterized following expression in E.coli and partial purification. The sequence associated with this enzyme was obtained from a maize inbred variety known as CO387 [PMID 16307364, 21402917]. A related CPPS protein, AN1 [anther ear1) from maize also has this enzymatic activity (Genbank Ref_Seq: NM_001111859, UniProt Q41771). However, while AN1 appears to be involved largely in gibberellin metabolism, CPPS2 is more likely to serve in the production of defense compounds, such as the kauralexins, because its transcript levels are upregulated in response to the fungal pathogens Fusarium graminearum, Ustilago maydis, and Rhizopus microsporus[PMID 18564380, 16307364, 21402917].
   enzyme: ent-kaurene synthase [Physcomitrium patens], encoded by CPS/KS; evidence: PMID 17064690. Note: A cDNA clone was isolated from the moss Physcomitrella patens and recombinantly expressed and characterized. The expressed protein is a bifunctional enzyme with similarity to the fungal bifunctional copalyl diphosphate synthase (CPS) and ent-kaurene synthase (KS). This enzyme catalyzes the conversion of all-trans-geranyl-geranyl diphosphate into ent-16-a-hydroxy-kaurene without the formation of the intermediate copalyl diphosphate as observed in higher plants. By mutation complementation studies, it was shown that the enzyme sequence has the signature motifs DVDD and DDYFD. The DVDD motif has the CPS actvity and the DDYFD has the KS activity.
8. (-)-ent-copalyl pyrophosphate => pyrophosphate + ent-kaurene (EC 4.2.3.19; 4.2.3.19-RXN)
   enzyme: ent-kaurene synthase [Fragaria x ananassa], gene not recorded (protein FXAC_11G13021.T1)
   enzyme: ent-kaurene synthase [Arabidopsis thaliana], encoded by KS1 (AT1G79460); evidence: PMID 11722763, 9536043, 12805613. Note: The Arabidopsis thaliana ga2-1 mutant is a non-germinating, extreme dwarf whose mutant phenotypes is similar to that observed for the strong ga1 alleles and can be restored by exogenous application of ent-kaurene. Cell-free preparations from ga2 mutant siliques lack ent-kaurene synthase activity. The functional study of the KS1 gene (also known as GA2) demonstrated that the protein (AtKS1) encoded by this gene has ent-kaurene synthase B activity, which is responsible for the conversion of copalyl diphosphate (CPP) into ent-kaurene. The gene was expressed in E.coli where it was shown to convert a significant amount of CPP into ent-kaurene.
   enzyme: ent-kaurene synthase [Setaria italica], encoded by Seita.7G233500, Seita.7G233600
   enzyme: ent-kaurene synthase [Zea mays], encoded by TPS1; evidence: PMID 12481088. Note: The TPS1 gene was isolated from a maize EST library based on sequence similarities with terpene synthases from other species. This gene was characterized by heterologous expression in Escherichia coli where it was shown to encode a terpene synthase. The bacterial extract containing the heterologous protein was incubated in the presence of geranyl diphosphate, (2E,6E)-farnesyl diphosphate and geranylgeranyl diphosphate. The enzyme did not accept geranylgeranyl diphosphate as substrate. In the presence of (2E,6E)-farnesyl diphosphate, the enzyme produces three acyclic sesquiterpenes: (2E,6E)-farnesol (45%), (3R,6E)-nerolidol (29%) and (E)-β-farnesene (26%). In the presence of geranyl diphosphate, the enzyme produces two acyclic monoterpenes: (3R)-linalool and geraniol. A chiral analysis of linalool showed that it was almost exclusively in its (3R)-enantiomeric form. Divalent cations are required for activity. Mg2+ and Mn2+ ions gave substantial activity (the highest activity was obtained with Mg2+ at 5 mM). The respective Km values for Mg2+ and Mn2+ are 470 and 26 μM.
   enzyme: ent-kaurene synthase, encoded by Pavir.7NG404900, Pavir.7KG337500
   enzyme: ent-kaurene synthase [Cucurbita maxima], encoded by KSB; evidence: PMID 15287973. Note: As part of a preliminary survey of orphan enzymatic activities performed in the summer of 2004 by Pouliot et al., this protein was confirmed to catalyze an enzymatic orphan for which no sequence information was initially believed to be available ('orphan activity'). See.
[gibberellin biosynthesis V]
9. gibberellin A20 + dioxygen + a reduced two electron carrier => gibberellin A5 + H2O + an oxidized electron carrier (EC 1.14.11; RXN-14317)
   enzyme: GA20 2,3-desaturase [Triticum aestivum], encoded by GA3ox2-1; evidence: PMID 16160850. Note: The Triticum aestivum (wheat) G3ox2 gene encodes for a gibberellin (GA) 3-oxidase (TaGA3ox2). Cell lysates of E.coli expressing GA3ox2 could catalyze the 3β-hydroxylation of a broad range of GAs including a) GAs with a C19 skeleton (GA9 and GA20), b) GAs with a C20 skeleton (GA15 and GA44), and c) 2,3-unsaturated GAs (GA5 and 2,3-didehydroGA9). TaGA3ox2 showed no activity in the presence of the C20 GAs GA12, GA53, GA24, GA19 and GA25. Interestingly, although TaGA3ox2 functions mainly as a 3β-hydroxylase, it was shown to also possess 2β-hydroxylase, 2,3-desaturase, 2,3-epoxidase and even 13-hydroxylase activities. Indeed, GA9, GA20, GA5, GA15 and 2,3-dehydroGA9 were converted to a variety of substrates (see enzymatic reactions below for detail). The enzyme was purified and shown to have Km and Vmax values of 1.00 μM and 20.3 nmol.min^-1.ml^-1 (GA9) and 2.02 μM and 16.6 nmol.min^-1.ml^-1 (GA20). Note: Two more isoforms of TaGA2ox2-1 have been described which all share the same catalytic activity. They are encoded by the following genes: G-9061 and G-9062.
   enzyme: GA20 2,3-desaturase [Oryza sativa], encoded by GA3ox1; evidence: PMID 11438692, 18173378. Note: GA3ox1 is a multifunctional protein involved in gibberellin metabolism in rice. It can act as a gibberellin 3β-hydroxylase (for example, by catalyzing the conversion of gibberellin A5 to gibberellin A3)), as a 2,3-desaturase (by catalzying the transformation of gibberellin A20 to gibberellin A5), and as a gibberellin 2β-hydroxylase by catalyzing the conversion of gibberellin A1 to gibberellin A8 in vitro. It is a member of the 2-oxoglutarate-dependent dioxygenase family of proteins. GA3ox1 transcript levels are highest in unopened flowers.

Identifier: PWY-5052
Pathway class: Gibberellin and Gibberellin Precursor Biosynthesis
Sub-pathways: gibberellin A₁₂ biosynthesis; ent-kaurene biosynthesis I; gibberellin biosynthesis V; gibberellin biosynthesis I (non C-3, non C-13 hydroxylation); gibberellin biosynthesis III (early C-13 hydroxylation); gibberellin biosynthesis II (early C-3 hydroxylation)
Linked pathways: gibberellin A12 -> superpathway of gibberellin GA₁₂ biosynthesis
Expected taxonomic range: Rhizobium phaseoli; Bacillus; Azospirillum brasilense; Fusarium fujikuroi; Streptophytina; Acetobacter
References: PMID 11986764, 2236013, 11941469, 5638147, 12475622

Summary:
Summary from MetaCyc: This super-pathway provides an overview of the complexity and interconnectivity of gibberellins biosynthesis. It is important to note that a given species shown here may not synthesize all the gibberellins presented. To know which gibberellins are found in a specfic species, refer to the subpathways given below. General Background At the time of this review, 136 fully characterized gibberellins (starting with GA1 [PMID 5638147]) have been identified in more than a hundred vascular plant species, seven bacteria and seven fungi [PMID 11986764]. Of these gibberellins only a few have biological activity. Many of the GAs identified early in the history of the discovery of these hormones are the ones which possess the highest biological activity. These include GA1, GA3, GA4, GA5, GA6 and GA7. GA1 is the most active GA for stem elongation in Zea mays and Pisum sativum, while GA4 is the most active GA in Cucurbitaceae and in Arabidopsis thaliana. GA3 (gibberellic acid), on the other hand, has been identified in more than 40 plants and is the major GA in the fungus Fusarium fujikuroi. GA3 is used commercially to promote seed germination, stem elongation and fruit growth. In Lolium, GA5 and GA6 have been shown to enhance flowering, whilst GA1 and GA4 enhanced stem elongation [PMID 12475622]. Gibberellins are diterpenes which, in higher plants, are synthesized in the plastids from glyceraldehyde-3-phosphate and pyruvate via the isopentenyl diphosphate (IPP). They all have either 19 or 20 carbon units grouped into either four or five ring systems (see gibberellin A12 and gibberellin A9, respectively). The fifth ring is a lactone ring. GAs containing a tetracyclic ent-gibberellane structure (gibberellin A12) are called C20-GAs, whereas GAs containing a pentacyclic 20-nor-ent-gibberellane structure (gibberellin A9) are called C19-GAs. C20-GAs do not usually have biological activity but can be metabolized to active C19-GAs (note that not all C19-GAs are bioactive). Gibberellins are believed to be synthesized in young tissues of the shoot and also the developing seed. It is uncertain whether young root tissues also produce gibberellins. There is also some evidence that leaves may be the source of some biosynthesis. Active gibberellins show many physiological effects, each depending on the type of gibberellin present as well as the species of plant. Some of the physiological processes stimulated by gibberellins are: i) stimulation of stem elongation by stimulating cell division and elongation, ii) stimulation of bolting/flowering in response to long days, iii) interruption of seed dormancy in plants requiring stratification or light to induce germination, iv) stimulation of enzyme production (α-amylases) in germinating cereal grains for mobilization of seed reserves, v) induction of maleness in dioecious flowers (sex expression), vi) parthenocarpic (seedless) fruit development, and vii) delay of senescence in leaves and citrus fruits. Certain commercial chemicals which are used to stunt growth do so in part because they block the synthesis of gibberellins. Some of these chemicals are phosphon D, AMO-1618, cycocel, ancymidol and paclobutrazol (more inhibitors of GA biosynthesis can be found in ). During active growth, the plant will maintain giberellin homeostasis by metabolizing most gibberellins by rapid hydroxylation to inactive conjugates. Active gibberellin A3 is degraded much slower which helps to explain the symptoms observed in the disease bakanae caused by the rice pathogen Fusarium fujikuroi. This pathogen produces large amounts of GA3 which it secretes. Inactive conjugates might be stored or translocated via the phloem and xylem before their release (activation) at the proper time and in the proper tissue.
